AZD 1480
Homo sapiens, Comparative Toxicogenomics Database, MeSH C545606

AZD 1480 results in decreased phosphorylation of protein:
- STAT3, STAT5A, STAT5B (PMID 21138246)

AZD 1480 results in decreased activity of protein:
- JAK2 (PMID 34904774)

Interactions in context:
- AZD 1480 inhibits the reaction [SLC2A4 protein inhibits the reaction [Ivermectin results in decreased expression of HK2 protein]] (PMID 34904774)
- AZD 1480 inhibits the reaction [SLC2A4 protein inhibits the reaction [Ivermectin results in decreased expression of JAK2 protein]] (PMID 34904774)
- AZD 1480 inhibits the reaction [SLC2A4 protein inhibits the reaction [Ivermectin results in increased expression of and results in increased lipidation of MAP1LC3B protein]] (PMID 34904774)
- AZD 1480 inhibits the reaction [SLC2A4 protein inhibits the reaction [Ivermectin results in decreased expression of PFKM protein]] (PMID 34904774)
- AZD 1480 inhibits the reaction [SLC2A4 protein inhibits the reaction [Ivermectin results in decreased expression of SQSTM1 protein]] (PMID 34904774)
- AZD 1480 inhibits the reaction [SLC2A4 protein inhibits the reaction [Ivermectin results in decreased phosphorylation of STAT3 protein]] (PMID 34904774)
- AZD 1480 inhibits the reaction [SLC2A4 protein inhibits the reaction [Ivermectin results in decreased phosphorylation of STAT5 protein]] (PMID 34904774)

Effects on cell and tissue processes:
- AZD 1480 results in decreased cell population proliferation, in Colon, Cell Line, Tumor (PMID 21138246)
- AZD 1480 results in decreased cell population proliferation, in Megakaryocyte Progenitor Cells, Cell Line (PMID 21138246)
- AZD 1480 results in decreased cell population proliferation, in Blood, Cell Line, Tumor (PMID 21138246)
